MNXR169288: reaction in the MetaNetX namespace

Reaction: GDP + a lactoside III(4)-a-Fuc-Lc4Cer + H(+) = GDP-beta-L-fucose + Lc4Cer
Mass and charge balanced.
Compounds:
- GDP (MNXM1103285; chebi:58189), C10H12N5O11P2, charge -3, SMILES NC1=NC2=C(N=CN2[C@@H]2O[C@H](COP(=O)([O-])OP(=O)([O-])[O-])[C@@H](O)[C@H]2O)C(=O)N1
- a lactoside III(4)-a-Fuc-Lc4Cer (MNXM163313; chebi:90811), C36H60N2O27*2, charge 0, SMILES [*]C(=O)N[C@@H](CO[C@@H]1O[C@H](CO)[C@@H](O[C@@H]2O[C@H](CO)[C@H](O)[C@H](O[C@@H]3O[C@H](CO)[C@@H](O[C@@H]4O[C@@H](C)[C@@H](O)[C@@H](O)[C@@H]4O)[C@H](O[C@@H]4O[C@H](CO)[C@H](O)[C@H](O)[C@H]4O)[C@H]3NC(C)=O)[C@H]2O)[C@H](O)[C@H]1O)[C@@H]([*])O
- H(+) (MNXM1; mnx:PROTON), H, charge 1, SMILES [H+]
- GDP-beta-L-fucose (MNXM1364176; chebi:57273), C16H23N5O15P2, charge -2, SMILES C[C@@H]1O[C@H](OP(=O)([O-])OP(=O)([O-])OC[C@H]2O[C@@H](N3C=NC4=C3N=C(N)NC4=O)[C@H](O)[C@@H]2O)[C@@H](O)[C@H](O)[C@@H]1O
- Lc4Cer (MNXM162660; chebi:90800), C30H50N2O23*2, charge 0, SMILES [*]C(=O)N[C@@H](CO[C@@H]1O[C@H](CO)[C@@H](O[C@@H]2O[C@H](CO)[C@H](O)[C@H](O[C@@H]3O[C@H](CO)[C@@H](O)[C@H](O[C@@H]4O[C@H](CO)[C@H](O)[C@H](O)[C@H]4O)[C@H]3NC(C)=O)[C@H]2O)[C@H](O)[C@H]1O)[C@@H]([*])O

The same reaction in each source database:
- Rhea 48824: Lc4Cer + GDP-beta-L-fucose = a lactoside III(4)-a-Fuc-Lc4Cer + GDP + H(+)
